Pathway: dTTP biosynthesis
Organism: Coxiella burnetii (strain Dugway 5J108-111)

Class: Pyrimidine metabolism

Member: Thymidylate synthase, gene thyA (CBUD_0442), UniProt A9KF61, EC 2.1.1.45
  dUMP + (6R)-5,10-methylene-5,6,7,8-tetrahydrofolate = 7,8-dihydrofolate + dTMP [RHEA:12104]
  Location: Cytoplasm
  Evidence for the pathway: by sequence model
